INO4 (SGD:S000005468)
GO-CAM causal activity model. Organism: Saccharomyces cerevisiae S288C.

Annotated activities:
- INO4 acts in phospholipid biosynthetic process [PMID 2834106]
- INO4 acts in positive regulation of transcription by RNA polymerase II (input FAS1) [PMID 1461729]
- INO4 acts in positive regulation of transcription by RNA polymerase II (input INO1) [PMID 8195172]
- INO4 acts in positive regulation of transcription by RNA polymerase II (input FAS2) [PMID 1461729]
Other statements:
- INO4 (contributes to DNA-binding transcription activator activity, RNA polymerase II-specific) [PMID 8195172]
- INO4 (contributes to RNA polymerase II cis-regulatory region sequence-specific DNA binding (part of positive regulation of transcription by RNA polymerase II)) [PMID 8195172]
- INO4 (located in nucleus) [PMID 15455074]
- INO4 (part of RNA polymerase II transcription regulator complex) [PMID 8195172]